Puromycin Aminonucleoside
Rattus norvegicus, Comparative Toxicogenomics Database, MeSH D011692

Puromycin Aminonucleoside results in increased expression of mRNA:
- Actr2, Arc, Birc5, Dnm3, Tagln, Vcl (PMID 19617259)
- Ccl2, Spp1, Vim (PMID 16452496)
- Col4a1, Lamb1, Lamb2 (PMID 1762292)
- Ece1, Edn1, Ednra (PMID 12972712)
- Il1b, Pln, Tnf (PMID 17457379)
- Nos1, Nos2, Nos3 (PMID 15039144)
- Agt, Agtr2 (PMID 12495295)
- Alb, Tf (PMID 8413769)
- Aldh1a2, Rara (PMID 12660332)
- Atp1a1, Atp1b1 (PMID 11675400)
- Bmpr2, Smad1 (PMID 17803470)
- Col3a1, Fn1 (PMID 9527400)
- Gpx1, Hmox1 (PMID 20685819)
- Mmp2, Timp1 (PMID 9175058)
- Ptgs2, Tgfb1 (PMID 19194550)
- Scnn1b, Scnn1g (PMID 16267158)
- Angpt1 (PMID 17667850)
- Apoa1 (PMID 7595070)
- Apoa4 (PMID 8412754)
- Cd36 (PMID 19264907)
- Col1a1 (PMID 16570917)
- Cyp24a1 (PMID 19297354)
- Ednrb (PMID 7756592)
- Fat1 (PMID 16014031)
- Hpse (PMID 11576343)
- Kdr (PMID 14752241)
- Napsa (PMID 12501893)
- Nppa (PMID 19885019)
- Serpine1 (PMID 16598202)
- Slc5a3 (PMID 15031335)

Puromycin Aminonucleoside results in increased expression of protein:
- Actr3, Agxt2, Alb, Msn, Ttr (PMID 19264907)
- Actr2, Birc5, Tagln, Vcl (PMID 19617259)
- Apoa2, Apoa4, Apoe (PMID 7442475)
- Flt1, Kdr, Vegfa (PMID 14752241)
- Bax, Bcl2 (PMID 15113391)
- Ccl2, Fn1 (PMID 12813006)
- Cd44, Icam1 (PMID 8635280)
- Fas, Tp53 (PMID 14993511)
- Guca2b, Nppa (PMID 15590761)
- Apoa1 (PMID 7066357)
- Apob (PMID 2725289)
- Avp (PMID 7810534)
- Bglap (PMID 9154658)
- C3 (PMID 9250166)
- Cdkn1a (PMID 17035936)
- Des (PMID 18509322)
- Ece1 (PMID 12972712)
- Faslg (PMID 16152783)
- Fat1 (PMID 16014031)
- Hmox1 (PMID 12806184)
- Hpse (PMID 11576343)
- Itgb1 (PMID 12065681)
- Myh10 (PMID 7671567)
- Napsa (PMID 12501893)
- Optn (PMID 25096716)
- Pparg (PMID 16598202)
- Ptgs2 (PMID 16396944)
- Pth (PMID 1328752)
- Rara (PMID 12660332)
- Ren (PMID 2267444)
- Rhoa (PMID 16452496)
- Spp1 (PMID 14738908)
- Tgfb1 (PMID 12397044)
- Tjp1 (PMID 15744817)

Puromycin Aminonucleoside results in decreased expression of protein:
- Actb, Actg1, Clic5, Echs1, Etfa, Etfb, Ezr, Gstp1, Hadh, Hspa5, Hspd1, Prdx3, Sod2 (PMID 19264907)
- Atp1a1, Slc12a1, Slc12a3, Slc9a3 (PMID 15075188)
- Aqp2, Aqp3 (PMID 9013444)
- Ctnnb1, Nphs2 (PMID 12065681)
- Ddn, Plekhh2 (PMID 20588063)
- Fshb, Lhb (PMID 12269381)
- Agt (PMID 2236972)
- Alb (PMID 1453496)
- Apoa4 (PMID 8412754)
- Atp2a2 (PMID 17457379)
- Bcl2l1 (PMID 16396944)
- Bmp7 (PMID 19594554)
- C3 (PMID 8919236)
- Corin (PMID 20613715)
- mt-Co1 (PMID 16609681)
- Cyp2b1 (PMID 12806184)
- Itga3 (PMID 15197181)
- Krt7 (PMID 19617259)
- Lgals1 (PMID 19079321)
- Mme (PMID 19885019)
- Nedd4l (PMID 16020936)
- Nphs1 (PMID 11012881)
- Pdpn (PMID 9327748)

Puromycin Aminonucleoside results in decreased expression of mRNA:
- Cat, Gpx3, Sod3 (PMID 20685819)
- Krt7, Nebl, Tnnc1 (PMID 19617259)
- Cyp11a1, Star (PMID 16574160)
- Kdr, Tek (PMID 17667850)
- Npr1, Npr3 (PMID 19885019)
- Scnn1a, Scnn1b (PMID 16020936)
- Atp2a2 (PMID 17457379)
- Bcat2 (PMID 9399633)
- Bmp7 (PMID 19594554)
- Cd2ap (PMID 19194550)
- Corin (PMID 20613715)
- Cyp27b1 (PMID 19297354)
- Mdk (PMID 12660332)
- Ndst1 (PMID 14966466)
- Nphs1 (PMID 10792613)
- Pdpn (PMID 9327748)
- Scnn1g (PMID 12653683)

Puromycin Aminonucleoside affects the expression of mRNA:
- Ccl1, Ccl2, Ccl3, Ccl7, Xcl1 (PMID 10867541)
- Flt1, Kdr, Vegfa (PMID 11744811)
- Myh6, Nppb (PMID 17457379)
- Nphs1, Nphs2 (PMID 15363039)
- Nrf1, Tfam (PMID 16609681)
- Scnn1a, Scnn1b (PMID 12653683)
- Apoe (PMID 8413767)
- Ctsl (PMID 15197181)
- Guca2b (PMID 15590761)
- Myh10 (PMID 7671567)
- Ndst1 (PMID 14966466)
- Ptpro (PMID 11961407)
- Slc22a2 (PMID 22005293)
- Tgfb1 (PMID 9527400)

Puromycin Aminonucleoside affects the expression of protein:
- Agt (PMID 8446257)
- Ctsl (PMID 15197181)
- Itga3 (PMID 10845833)
- Myh10 (PMID 8918620)
- Nphs1 (PMID 12386277)
- Nphs2 (PMID 15363039)
- Nppa (PMID 20613715)
- Ptpro (PMID 11961407)
- Ren (PMID 9171944)
- Slc9a3 (PMID 12191963)

Puromycin Aminonucleoside results in decreased activity of protein:
- Ctsb, Ctsh, Ctsl (PMID 10394110)
- Acmsd (PMID 16711654)
- Bcat2 (PMID 9399633)
- Cat (PMID 10468195)
- Ddc (PMID 16204272)
- Hsd11b2 (PMID 11981059)

Puromycin Aminonucleoside affects the localization of protein:
- Scnn1a, Scnn1b (PMID 16267158)
- Alb (PMID 3301049)
- Cldn6 (PMID 18367650)
- Hspa8 (PMID 1614035)

Puromycin Aminonucleoside results in increased activity of protein:
- Bche (PMID 1462003)
- Casp3 (PMID 16396944)
- Ctsd (PMID 6497855)
- Hmgcr (PMID 3794548)
- Ilk (PMID 20502051)

Puromycin Aminonucleoside affects the activity of protein:
- Ace (PMID 1318808)
- Cat (PMID 6246912)

Puromycin Aminonucleoside results in increased secretion of protein:
- Alb, Lcn2 (PMID 20438795)

Puromycin Aminonucleoside affects the metabolism of protein:
- Nppa (PMID 20613715)
- Podxl (PMID 8780404)

Puromycin Aminonucleoside results in increased phosphorylation of protein:
- Gsk3b (PMID 20502051)

Puromycin Aminonucleoside results in decreased expression of:
- Nphs1 (PMID 12012391)

Puromycin Aminonucleoside results in decreased phosphorylation of protein:
- Nphs1 (PMID 18256598)

Puromycin Aminonucleoside results in increased susceptibility to protein:
- Nppa (PMID 2526952)

Puromycin Aminonucleoside results in increased expression of protein modified form:
- Ppp1r12a (PMID 16452496)

Puromycin Aminonucleoside results in increased activity of:
- Xdh (PMID 11041286)

Interactions in context:
- [Puromycin Aminonucleoside co-treated with Cholesterol] results in increased expression of AGT mRNA (PMID 12495295)
- [Puromycin Aminonucleoside co-treated with Cholesterol] results in increased expression of AGTR2 mRNA (PMID 12495295)
- Dinoprostone inhibits the reaction [Puromycin Aminonucleoside results in increased expression of BAX protein] (PMID 16396944)
- [Puromycin Aminonucleoside co-treated with Melatonin] results in increased expression of BCL2 protein (PMID 14993511)
- Dinoprostone affects the reaction [Puromycin Aminonucleoside results in decreased expression of BCL2L1 protein] (PMID 16396944)
- 1,25-dihydroxyvitamin D inhibits the reaction [Puromycin Aminonucleoside results in decreased expression of BMP7 mRNA] (PMID 19594554)
- 1,25-dihydroxyvitamin D inhibits the reaction [Puromycin Aminonucleoside results in decreased expression of BMP7 protein] (PMID 19594554)
- Drugs, Chinese Herbal inhibits the reaction [Puromycin Aminonucleoside results in increased expression of BMPR2 mRNA] (PMID 17803470)
- Fosinopril inhibits the reaction [Puromycin Aminonucleoside results in increased expression of BMPR2 mRNA] (PMID 17803470)
- cobra venom factor inhibits the reaction [Puromycin Aminonucleoside results in increased expression of C3 protein] (PMID 9250166)
- mizoribine inhibits the reaction [Puromycin Aminonucleoside results in decreased expression of C3 protein] (PMID 8919236)
- cobra venom factor inhibits the reaction [Puromycin Aminonucleoside results in increased expression of [C5 protein alternative form binds to C9 protein]] (PMID 9250166)
- Puromycin Aminonucleoside results in increased expression of [C5 protein alternative form binds to C9 protein] (PMID 9250166)
- Colforsin inhibits the reaction [Puromycin Aminonucleoside results in increased activity of CASP3 protein] (PMID 16396944)
- Dinoprostone inhibits the reaction [Puromycin Aminonucleoside results in increased activity of CASP3 protein] (PMID 16396944)
- L-161982 promotes the reaction [Puromycin Aminonucleoside results in increased activity of CASP3 protein] (PMID 16396944)
- Cyclosporine inhibits the reaction [Puromycin Aminonucleoside results in decreased activity of CAT protein] (PMID 8289993)
- [Methylprednisolone co-treated with Puromycin Aminonucleoside] results in increased activity of CAT protein (PMID 1942778)
- Puromycin Aminonucleoside results in decreased expression of and results in decreased activity of CAT protein (PMID 9355075)
- sho-saiko-to-kyo-shokyo-ka-oren-bukuryo inhibits the reaction [Puromycin Aminonucleoside results in decreased activity of CAT protein] (PMID 1744988)
- Fluvastatin inhibits the reaction [Puromycin Aminonucleoside results in increased expression of CCL2 mRNA] (PMID 16452496)
- Tretinoin inhibits the reaction [Puromycin Aminonucleoside results in increased expression of CCL2 protein] (PMID 12813006)
- Celecoxib inhibits the reaction [Puromycin Aminonucleoside results in decreased expression of CD2AP mRNA] (PMID 19194550)
- Puromycin Aminonucleoside results in increased expression of and results in increased glycosylation of CD36 protein (PMID 19264907)
- 1,3-dimethylthiourea inhibits the reaction [Puromycin Aminonucleoside results in increased expression of CDKN1A protein] (PMID 17035936)
- CGB3 protein inhibits the reaction [Puromycin Aminonucleoside results in decreased expression of CYP11A1 mRNA] (PMID 16574160)
- [FSHB protein co-treated with CGB3 protein] inhibits the reaction [Puromycin Aminonucleoside results in decreased abundance of Estradiol] (PMID 16574160)
- [FSHB protein co-treated with CGB3 protein] inhibits the reaction [Puromycin Aminonucleoside results in decreased abundance of Progesterone] (PMID 16574160)
- [FSHB protein co-treated with CGB3 protein] inhibits the reaction [Puromycin Aminonucleoside results in decreased abundance of Testosterone] (PMID 16574160)
- [FSHB protein co-treated with CGB3 protein] inhibits the reaction [Puromycin Aminonucleoside results in decreased expression of CYP11A1 mRNA] (PMID 16574160)
- [FSHB protein co-treated with CGB3 protein] inhibits the reaction [Puromycin Aminonucleoside results in decreased expression of STAR mRNA] (PMID 16574160)
- 4-(4-(3-(pyridin-2-yl)-1H-pyrazol-4-yl)pyridin-2-yl)-N-(tetrahydro-2H-pyran-4-yl)benzamide inhibits the reaction [Puromycin Aminonucleoside results in increased expression of COL1A1 mRNA] (PMID 16570917)
- Enalapril inhibits the reaction [Puromycin Aminonucleoside results in increased expression of COL4A1 mRNA] (PMID 9175058)
- FR 139317 inhibits the reaction [Puromycin Aminonucleoside results in increased expression of COL4A1 mRNA] (PMID 9175058)
- Methylprednisolone inhibits the reaction [Puromycin Aminonucleoside results in increased expression of COL4A1 mRNA] (PMID 1762292)
- Puromycin Aminonucleoside results in increased activity of and results in increased expression of CTSL protein (PMID 15197181)
- FSHB protein inhibits the reaction [Puromycin Aminonucleoside results in decreased expression of CYP11A1 mRNA] (PMID 16574160)
- triptolide inhibits the reaction [Puromycin Aminonucleoside results in increased expression of DES protein] (PMID 18509322)
- Enalapril inhibits the reaction [Puromycin Aminonucleoside results in increased expression of EDN1 mRNA] (PMID 9175058)
- FR 139317 inhibits the reaction [Puromycin Aminonucleoside results in increased expression of EDN1 mRNA] (PMID 9175058)
- Methylprednisolone inhibits the reaction [Puromycin Aminonucleoside results in increased expression of EDN1 mRNA] (PMID 7756592)
- Puromycin Aminonucleoside inhibits the reaction [EDN1 protein results in increased abundance of Cyclic GMP] (PMID 12972712)
- Puromycin Aminonucleoside promotes the reaction [EDN3 protein results in increased abundance of Cyclic GMP] (PMID 12972712)
- Methylprednisolone inhibits the reaction [Puromycin Aminonucleoside results in increased expression of EDNRB mRNA] (PMID 7756592)
- Melatonin inhibits the reaction [Puromycin Aminonucleoside results in increased expression of FAS protein] (PMID 14993511)
- Melatonin inhibits the reaction [Puromycin Aminonucleoside results in increased expression of FASLG protein] (PMID 14993511)
- Tretinoin inhibits the reaction [Puromycin Aminonucleoside results in increased expression of FN1 protein] (PMID 12813006)
- Puromycin Aminonucleoside inhibits the reaction [GNRH1 protein results in increased secretion of FSHB protein] (PMID 12269381)
- Puromycin Aminonucleoside inhibits the reaction [GNRH1 protein results in increased secretion of LHB protein] (PMID 12269381)
- [Methylprednisolone co-treated with Puromycin Aminonucleoside] results in increased activity of GPX1 protein (PMID 1942778)
- mizoribine inhibits the reaction [Puromycin Aminonucleoside results in increased phosphorylation of GSK3B protein] (PMID 20502051)
- [piperine co-treated with Cimetidine co-treated with Pyruvates] inhibits the reaction [Puromycin Aminonucleoside results in increased expression of HMOX1 protein] (PMID 12806184)
- mizoribine inhibits the reaction [Puromycin Aminonucleoside results in increased activity of ILK protein] (PMID 20502051)
- Enalapril inhibits the reaction [Puromycin Aminonucleoside results in increased expression of LAMB1 mRNA] (PMID 9175058)
- FR 139317 inhibits the reaction [Puromycin Aminonucleoside results in increased expression of LAMB1 mRNA] (PMID 9175058)
- Methylprednisolone inhibits the reaction [Puromycin Aminonucleoside results in increased expression of LAMB1 mRNA] (PMID 1762292)
- Enalapril inhibits the reaction [Puromycin Aminonucleoside results in increased expression of LAMB2 mRNA] (PMID 9175058)
- FR 139317 inhibits the reaction [Puromycin Aminonucleoside results in increased expression of LAMB2 mRNA] (PMID 9175058)
- Methylprednisolone inhibits the reaction [Puromycin Aminonucleoside results in increased expression of LAMB2 mRNA] (PMID 1762292)
- Puromycin Aminonucleoside results in increased expression of and results in increased phosphorylation of MAPK1 protein (PMID 14559718)
- Puromycin Aminonucleoside results in increased expression of and results in increased phosphorylation of MAPK3 protein (PMID 14559718)
- Puromycin Aminonucleoside binds to and results in increased activity of MAPK8 protein (PMID 15351692)
- Tretinoin inhibits the reaction [Puromycin Aminonucleoside results in decreased expression of MDK mRNA] (PMID 12660332)
- FR 139317 inhibits the reaction [Puromycin Aminonucleoside results in increased expression of MMP2 mRNA] (PMID 9175058)
- Puromycin Aminonucleoside results in decreased expression of and results in decreased activity of NOS1 protein (PMID 15039144)
- Puromycin Aminonucleoside results in decreased expression of and results in decreased activity of NOS3 protein (PMID 15039144)
- 1,25-dihydroxyvitamin D inhibits the reaction [Puromycin Aminonucleoside results in decreased expression of NPHS1 mRNA] (PMID 19594554)
- 1,25-dihydroxyvitamin D inhibits the reaction [Puromycin Aminonucleoside results in decreased expression of NPHS1 protein] (PMID 19594554)
- Celecoxib inhibits the reaction [Puromycin Aminonucleoside results in decreased expression of NPHS1 mRNA] (PMID 19194550)
- fasudil inhibits the reaction [Puromycin Aminonucleoside results in decreased expression of NPHS1 protein] (PMID 16452496)
- Fluvastatin inhibits the reaction [Puromycin Aminonucleoside results in decreased expression of NPHS1 mRNA] (PMID 16452496)
- Mercuric Chloride promotes the reaction [Puromycin Aminonucleoside results in decreased expression of NPHS1 protein] (PMID 11012881)
- Puromycin Aminonucleoside affects the expression of and affects the localization of NPHS1 protein (PMID 15385636)
- Puromycin Aminonucleoside promotes the reaction [Mercuric Chloride results in decreased expression of NPHS1 mRNA] (PMID 11012881)
- Tretinoin inhibits the reaction [Puromycin Aminonucleoside results in decreased expression of NPHS1 mRNA] (PMID 12660332)
- Tretinoin inhibits the reaction [Puromycin Aminonucleoside results in decreased expression of NPHS1 protein] (PMID 12660332)
- triptolide inhibits the reaction [Puromycin Aminonucleoside results in decreased expression of NPHS1 protein] (PMID 18509322)
- triptolide inhibits the reaction [Puromycin Aminonucleoside results in decreased expression of NPHS2 protein] (PMID 18509322)
- Puromycin Aminonucleoside inhibits the reaction [NPPA protein results in increased abundance of Cyclic GMP] (PMID 12972712)
- Pioglitazone affects the reaction [Puromycin Aminonucleoside results in increased expression of PPARG protein] (PMID 16598202)
- Fluvastatin inhibits the reaction [Puromycin Aminonucleoside results in increased expression of PPP1R12A protein modified form] (PMID 16452496)
- Celecoxib inhibits the reaction [Puromycin Aminonucleoside results in increased expression of PTGS2 mRNA] (PMID 19194550)
- PTGS2 protein affects the susceptibility to Puromycin Aminonucleoside (PMID 16396944)
- Puromycin Aminonucleoside results in increased expression of and results in increased phosphorylation of PTK2 protein (PMID 14559718)
- Puromycin Aminonucleoside affects the expression of and affects the activity of REN protein (PMID 8446257)
- Puromycin Aminonucleoside results in increased expression of and results in increased activity of REN protein (PMID 2236972)
- Fluvastatin inhibits the reaction [Puromycin Aminonucleoside results in increased expression of RHOA protein] (PMID 16452496)
- Puromycin Aminonucleoside results in increased expression of and results in increased localization of SCNN1A protein (PMID 15075188)
- Puromycin Aminonucleoside results in increased expression of and results in increased localization of SCNN1B protein (PMID 15075188)
- Puromycin Aminonucleoside affects the localization of and affects the expression of SCNN1G protein (PMID 16267158)
- Puromycin Aminonucleoside results in increased expression of and results in increased localization of SCNN1G protein (PMID 15075188)
- Pioglitazone inhibits the reaction [Puromycin Aminonucleoside results in increased expression of SERPINE1 mRNA] (PMID 16598202)
- [piperine co-treated with Cimetidine co-treated with Pyruvates] inhibits the reaction [Puromycin Aminonucleoside results in decreased expression of SLC9A3 protein] (PMID 12806184)
- [Methylprednisolone co-treated with Puromycin Aminonucleoside] results in increased activity of SOD2 protein (PMID 1942778)
- Drugs, Chinese Herbal inhibits the reaction [Puromycin Aminonucleoside results in increased expression of SPP1 protein] (PMID 14738908)
- Fluvastatin inhibits the reaction [Puromycin Aminonucleoside results in increased expression of SPP1 mRNA] (PMID 16452496)
- Puromycin Aminonucleoside results in increased expression of and results in increased phosphorylation of SRC protein (PMID 14559718)
- Celecoxib inhibits the reaction [Puromycin Aminonucleoside results in increased expression of TGFB1 mRNA] (PMID 19194550)
- Drugs, Chinese Herbal inhibits the reaction [Puromycin Aminonucleoside results in increased expression of TGFB1 protein] (PMID 14738908)
- Masoprocol inhibits the reaction [Puromycin Aminonucleoside results in increased expression of TGFB1 mRNA] (PMID 19194550)
- FR 139317 inhibits the reaction [Puromycin Aminonucleoside results in increased expression of TIMP1 mRNA] (PMID 9175058)
- Cyclosporine inhibits the reaction [Puromycin Aminonucleoside results in increased expression of TJP1 protein] (PMID 15744817)
- Methylprednisolone inhibits the reaction [Puromycin Aminonucleoside results in increased expression of TNF mRNA] (PMID 8384958)
- 1,3-dimethylthiourea inhibits the reaction [Puromycin Aminonucleoside results in increased expression of TP53 protein] (PMID 17035936)
- Melatonin inhibits the reaction [Puromycin Aminonucleoside results in increased expression of TP53 protein] (PMID 14993511)
- Fluvastatin inhibits the reaction [Puromycin Aminonucleoside results in increased expression of VIM mRNA] (PMID 16452496)
- [Tungsten co-treated with Puromycin Aminonucleoside] results in decreased activity of XDH protein (PMID 7583048)

Effects on cell and tissue processes:
- 1,3-dimethylthiourea inhibits the reaction [Puromycin Aminonucleoside results in increased apoptotic process], in Kidney Glomerulus, Epithelial Cells, Cells, Cultured (PMID 11170791)
- Dactinomycin inhibits the reaction [Puromycin Aminonucleoside results in increased apoptotic process], in Kidney Glomerulus, Epithelial Cells, Cells, Cultured (PMID 11170791)
- Dinoprostone inhibits the reaction [Puromycin Aminonucleoside results in increased apoptotic process], in Kidney Glomerulus, Epithelial Cells (PMID 16396944)
- Pentostatin inhibits the reaction [Puromycin Aminonucleoside results in increased apoptotic process], in Kidney Glomerulus, Epithelial Cells, Cells, Cultured (PMID 11522446)
- Puromycin Aminonucleoside results in increased apoptotic process, in Kidney Glomerulus, Epithelial Cells, Cells, Cultured (PMID 11170791, 11522446)
- Puromycin Aminonucleoside results in increased apoptotic process, in Kidney Glomerulus, Epithelial Cells (PMID 16396944)
- Pentostatin inhibits the reaction [Puromycin Aminonucleoside results in increased protein lipoylation], in Kidney Glomerulus, Epithelial Cells, Cells, Cultured (PMID 11522446)
- Puromycin Aminonucleoside results in increased protein lipoylation, in Kidney Glomerulus, Epithelial Cells, Cells, Cultured (PMID 11522446)
